Organisms with evidence: Desmodium uncinatum, Lotus corniculatus
Source: PlantCyc 17.0

Reactions in order:
1. (2R,3S,4S)-leucopelargonidin + NADPH + H+ => (+)-afzelechin + NADP+ + H2O (EC 1.17.1.3)
   no enzyme is linked to this step in the database
2. (2R,3S,4S)-leucocyanidin + NADPH + H+ => (+)-catechin + NADP+ + H2O (EC 1.17.1.3)
   enzyme: leucoanthocyanidin reductase [Desmodium uncinatum], encoded by LAR. Note: Leucoanthocyanidin reductase (LAR) catalyzes the synthesis of catechin, an initiating monomer of condensed tannin or proanthocyanidin (PA) synthesis, from 3,4-cis-leucocyanidin
   enzyme: leucoanthocyanidin reductase [Lotus corniculatus], encoded by LcLAR1
3. (2R,3S,4S)-leucodelphinidin + NADPH + H+ => (+)-gallocatechin + NADP+ + H2O (EC 1.17.1.3)
   no enzyme is linked to this step in the database

Genes (2): LAR, LcLAR1

The pathway described above is: 2,3-trans-flavanols biosynthesis

Identifier: PWY-6029
Pathway class: Flavonoid Biosynthesis; Metabolic Clusters
Linked pathways: (+)-catechin -> proanthocyanidins biosynthesis from flavanols; (2R,3S,4S)-leucodelphinidin -> anthocyanin biosynthesis (delphinidin 3-O-glucoside) -> leucodelphinidin biosynthesis
Expected taxonomic range: Viridiplantae
References: PMID 18376845, 18004803, 20030585, 12788945, 16137727, 11130659, 12224601, 18645020, 14725861

Summary:
Flavonoids are highly diverse class of plant plant polyphenols (with about 9000 compounds have been identified so far [PMID 16137727] that impart much of the color and flavor of fruits and vegetables. They exhibit a wide range of biological functions in higher plants such as UV protection, flower coloration, and antimicrobial a activity [PMID 11130659]. They also exhibit antioxidant and anticancer properties [PMID 12224601] [PMID 18645020]. Flavanols Flavanols also called flavan-3-ols represent a classs of flavonoids and are the building blocks of condensed tannins. They are antioxidants and clinical studies have shown the anticancer protective effects of flavanols catechin, epicatechin, gallocatechin, and epigallocatechin [PMID 14725861]. It has recently been shown that epicatechin present in dark chocolate has potential to promote cardiovascular health in humans. Flavan-3-ols exist in two sterioisofoms namely 2,3-trans-flavan-3-ols and 2,3-cis-flavan-3-ols. leucoanthocyanidin reductase converts leucoanthocyanidins to their corresponding 2,3-trans-flavan-3-ols.
